# Stigmastane sterols

SwissLipids class SLM:000501275.
Parent class: Stigmastane derivatives
ChEBI: CHEBI:131703
Lipid structures in the class: 1